Citric Acid Cycle in Homo sapiens
Subsystem of iAT_PLT_636, a genome-scale metabolic model of Homo sapiens. It holds 14 reactions and 23 genes.

reaction | equation | compartment | EC | gene rule | PMID
SUCOAS1m: Succinyl-CoA ligase (GDP-forming) | Coenzyme A + GTP + Succinate ⇌ GDP + Phosphate + Succinyl-CoA | mitochondria | 6.2.1.4 | SUCLG2 and SUCLG1 | -
SUCOASm: Succinate  CoA ligase  ADP forming | ATP + Coenzyme A + Succinate ⇌ ADP + Phosphate + Succinyl-CoA | mitochondria | 6.2.1.5 | SUCLG1 and SUCLA2 | -
SUCD1m: Succinate dehydrogenase | Flavin adenine dinucleotide oxidized + Succinate ⇌ Flavin adenine dinucleotide reduced + Fumarate | mitochondria | 1.3.5.1 | SDHD and SDHA and SDHB and SDHC | -
FUMm: Fumarase  mitochondrial | Fumarate + H2O ⇌ L-Malate | mitochondria | 4.2.1.2 | FH | -
MDHm: Malate dehydrogenase  mitochondrial | L-Malate + Nicotinamide adenine dinucleotide ⇌ H+ + Nicotinamide adenine dinucleotide - reduced + Oxaloacetate | mitochondria | 1.1.1.37, 1.1.1.299 | MDH2 | -
CSm: Citrate synthase | Acetyl-CoA + H2O + Oxaloacetate → Citrate + Coenzyme A + H+ | mitochondria | 2.3.3.16, 2.3.3.1, 2.3.3.3 | CS | -
ACONTm: Aconitate hydratase | Citrate ⇌ Isocitrate | mitochondria | 4.2.1.3 | ACO2 | -
ICDHym: Isocitrate dehydrogenase  NADP | Isocitrate + Nicotinamide adenine dinucleotide phosphate ⇌ 2-Oxoglutarate + CO2 + Nicotinamide adenine dinucleotide phosphate - reduced | mitochondria | 1.1.1.42 | IDH2 | -
AKGDm: 2-oxoglutarate dehydrogenase | 2-Oxoglutarate + Coenzyme A + Nicotinamide adenine dinucleotide → CO2 + Nicotinamide adenine dinucleotide - reduced + Succinyl-CoA | mitochondria | 1.2.1.52, 2.3.1.61, 1.8.1.4, 1.2.4.2 | (DLD and PDHX) and DLST and OGDH | -
ICDHxm: Isocitrate dehydrogenase  NAD | Isocitrate + Nicotinamide adenine dinucleotide ⇌ 2-Oxoglutarate + CO2 + Nicotinamide adenine dinucleotide - reduced | mitochondria | 1.1.1.286, 1.1.1.41 | IDH3A and IDH3B and IDH3G | -
ACONT: Aconitate hydratase | Citrate ⇌ Isocitrate | cytosol | 4.2.1.3 | ACO1 | -
ICDHyr: Isocitrate dehydrogenase (NADP) | Isocitrate + Nicotinamide adenine dinucleotide phosphate → 2-Oxoglutarate + CO2 + Nicotinamide adenine dinucleotide phosphate - reduced | cytosol | 1.1.1.42 | IDH1 | -
ACITL: ATP-Citrate lyase | ATP + Citrate + Coenzyme A → Acetyl-CoA + ADP + Oxaloacetate + Phosphate | cytosol | 4.1.3.6, 2.3.3.8 | ACLY | -
MDH: Malate dehydrogenase | L-Malate + Nicotinamide adenine dinucleotide ⇌ H+ + Nicotinamide adenine dinucleotide - reduced + Oxaloacetate | cytosol | 1.1.1.37, 1.1.1.299 | MDH1 | -